Alanine and Aspartate Metabolism in Pseudomonas putida KT2440
Subsystem of iJN1463, a genome-scale metabolic model of Pseudomonas putida KT2440. It holds 8 reactions and 11 genes.

reaction | equation | compartment | EC | gene rule | PMID
L-asparaginase | L-Asparagine + H2O → L-Aspartate + Ammonium | periplasm | 3.5.1.38, 3.5.5.4, 3.5.1.1 | ansB [PP_2453] | -
Glutaminase | L-Glutamine + H2O → L-Glutamate + Ammonium | periplasm | 6.3.5.2, 4.3.3.6, 6.3.5.5, 1.4.7.1, 6.3.5.4, 3.5.1.2, 6.3.4.2, 1.4.1.13, 3.5.1.38 | ansB [PP_2453] | -
Alanine racemase | L-Alanine ⇌ D-Alanine | cytosol | 5.1.1.1 | dadX [PP_5269] or alr [PP_3722] | -
L-alanine transaminase | 2-Oxoglutarate + L-Alanine ⇌ L-Glutamate + Pyruvate | cytosol | 2.6.1.2 | alaA [PP_1872] or alaC [PP_0817] | -
Aspartate transaminase | 2-Oxoglutarate + L-Aspartate ⇌ L-Glutamate + Oxaloacetate | cytosol | 2.6.1.1 | aruH [PP_3721] or tyrB [PP_1972] | -
L-asparaginase | L-Asparagine + H2O → L-Aspartate + Ammonium | cytosol | 3.5.1.38, 3.5.5.4, 3.5.1.1 | ansA [PP_0495] or PP_1160 | -
Asparagine synthase (glutamine-hydrolysing) | L-Aspartate + ATP + L-Glutamine + H2O → AMP + L-Asparagine + L-Glutamate + H+ + Diphosphate | cytosol | 6.3.5.4 | asnB [PP_1750] | -
L-aspartase | L-Aspartate → Fumarate + Ammonium | cytosol | 4.3.1.1 | aspA [PP_5338] | -

Genes: ansA, PP_1160, ansB, asnB, aspA, dadX, alr, alaA, alaC, aruH, tyrB